AZD5153
Rattus norvegicus, Comparative Toxicogenomics Database, MeSH C000621120

AZD5153 results in increased activity of protein:
- Cyp1a1 (PMID 39580082)
